furcatin degradation

Organisms with evidence: Viburnum furcatum
Source: PlantCyc 17.0

Steps:
1. furcatin + H2O => chavicol + β-D-apiofuranosyl-(1->6)-D-glucose (EC 3.2.1.161; RXN-13672)
   enzyme: furcatin hydrolase [Viburnum furcatum], encoded by FH; inhibited by phenylmercuric chloride, Ag2+ (noncompetitive), Hg2+ (noncompetitive), Cu2+ (noncompetitive); located in chloroplast; evidence: PMID 14976214, 13717574, 18667453. Note: Furcatin hydrolase (FH), the enzyme hydrolyzing furcatin yielding chavicol (p-allylphenol) and the disaccharide β-D-apiofuranosyl-(1->6)-D-glucose (acuminose) has been isolated and characterized from leaves of Viburnum furcatum. The cDNA encoding furcatin hydrolase was heterologously expressed in E. coli and biochemically characterized. Furcatin hydrolase is a disaccharide glucosidase which belongs to the glycosyl hydrolase family 1 and has been characterized as a retaining glycosidase, i.e. a glucosidase that hydrolyzes its substrate under retention of stereochemistry. FH very specifically only hydrolyzes β-acuminoside, β-primoveroside and to a lower degree β-vicianoside on the β-glycosidic bond between the aglycon and disaccharide and does not attack inter-glycosidic bonds. The only monoglycoside substrate which was hydrolyzed by FH is chavicol β-D-glucopyranoside which contains the same aglycon than furcatin indicating that FH recognizes both glycone and aglycone structures of substrates. Three subsites in the binding pocket of FH have been suggested, subsite -2 and -1 responsible for the binding of the apiosyl and glucosyl moiety and subsite +1 which specifically binds the aglycone. Sequence analysis, model structure building and site-directed mutagenesis has demonstrated that two amino acid residues in the active site are significantly involved in substrate specificity, i.e. Ala419 and Ser504 recognizing the aglycone and glycone moieties, respectively. Furcatin hydrolase shows the highest sequence identity (64%) with another disaccharide-glucosidase, i.e. β-primeverosidase isolated from tea leaves. FH has been shown to be localized to the chloroplast and is highly expressed in young and mature leaves but not in stem or fruits.

Genes (1): FH

Identifier: PWY-7113
Pathway class: Phenylpropanoid Derivative Degradation
Linked pathways: chavicol -> volatile cinnamoic ester biosynthesis
Expected taxonomic range: Spermatophyta
References: PMID 12481100, 14579595, 14976214, 13717574, 17998137, 18667453

Summary:
Furcatin (), is the β-D-apiofuranosyl-(1->6)-β-glucoside of chavicol (p-allylphenol) which has been found in Viburnum furcatum. Chavicol associates with various sugar moieties, thus forming species-specific phenolic heterosides such as chavicol rutinoside (Cerasus lusitanica - Rosaceae), the xylopyranosyl glucopyranoside myaginin (Lespedeza thunbergii - Leguminosae) and chavicol β-D-glucoside (Cedronella canariensis - Lamiaceae). The release of the volatile chavicol (this pathway) is probably a defense reaction against predators for which several facts are indicative. First of all chavicol has been shown to possess fungicide, insect-deterring, larva growth-inhibiting, and nematocide activity [PMID 12481100]. In this respect chavicol and its methylester methylchavicol as well as other volatile cinnamoic esters (see volatile cinnamoic ester biosynthesis) are part of the versatile defense mechanisms plants have developed over time. The separated location of furcatin (probably vacuole) and its diglucoside glucosidase (furcatin hydrolase) (chloroplast) is another cue for a predator deferring defense as both compounds can only come into contact and react with each other when plant tissues are disrupted (see cyanogenesis, e.g. taxiphyllin bioactivation). Furcatin hydrolase is a unique diglucoside-specific glucosidase ([PMID 14579595]) which hydrolyzes substrates under retention of stereochemistry and only cuts the β-glycosidic bond between the aglycon and disaccharide but not inter-glycosidic bonds [PMID 14976214] [PMID 13717574]. FH expressed his highest activity toward the native substrate furcatin in Viburnum and only furthermore cleaves disaccharides composed of two different monosaccharides from the aglycone, e.g. 6-O-(β-D-xylopyranosyl)-β-D-glucopyranose (β-primeverose) and vicianose but not disaccharides made up by monosaccharides of the same type such as β-gentiobiose [PMID 17998137]. Furcatin hydrolase is among the two out of four diglucoside glucosidases which have been cloned and sequence analyzed which provided a better understanding of the cleavage mechanism on a molecular level [PMID 18667453].
